Balanced and biased signaling by GPCRs
The β-Arrestins: Multifunctional Regulators of G Protein-coupled Receptors. Jeffrey S. Smith, et al. J Biol Chem. 2016 Apr 22;291(17):8969-8977. PMC4861465, F2

Balanced and biased signaling by GPCRs. Top panel, in balanced signaling, both G protein-mediated and βarr-mediated signaling pathways are activated by the ligand·receptor complex. Bottom panel, in G protein- or βarr-biased signaling, one of the pathways is activated while the other pathway is blocked.

Automatic matches of the figure's words to Homo sapiens gene names (unchecked): GRK1, GRK2, GRK6, GRK3, GRK5, GRK7, GRK4
